MNXR205862: reaction in the MetaNetX namespace

Reaction: Isosorbide 5-Mononitrate 2-Beta-D-Glucuronide (MNXM1560634) [side 1] = Isosorbide 5-Mononitrate 2-Beta-D-Glucuronide (MNXM1560634) [side 2]
Mass and charge balanced. Transport between compartments.
Compounds:
- Isosorbide 5-Mononitrate 2-Beta-D-Glucuronide (MNXM1560634; vmhM:isosorbide_5mn_glc), C12H16NO12, charge -1, SMILES O=C([O-])C1O[C@@H](O[C@H]2CO[C@H]3[C@@H]2OC[C@H]3O[N+](=O)[O-])[C@@H](O)[C@@H](O)[C@@H]1O

The same reaction in each source database:
- VMH ISOSORBIDE_5MN_GLCt: Isosorbide 5-Mononitrate 2-Beta-D-Glucuronide [extracellular] => Isosorbide 5-Mononitrate 2-Beta-D-Glucuronide [cytosol]
- VMH ISOSORBIDE_5MN_GLCtex: Isosorbide 5-Mononitrate 2-Beta-D-Glucuronide [extracellular] => Isosorbide 5-Mononitrate 2-Beta-D-Glucuronide [periplasm]
